Transport systems of one family in the Transporter Classification Database (Putative transport proteins).

YgiZ of 110 aas and 3 TMSs in a 1 + 2 TMS arrangement. Its gene is induced by exposure to external Ca2+ used to induce transformation by plasmids (Zhu et al. 2022).
Example: YgiZ of E. coli
Protein: ygiZ (Q46867) - Inner membrane protein YgiZ - Escherichia coli (strain K12) - 3 TMS - Cell inner membrane / Multi-pass membrane protein

YjeO inner membrane protein of 104 aas and 3 TMSs in a 1 + 3 TMS arrangement.
Example: YjeO of E. coli
Protein: yjeO (P39284) - Inner membrane protein YjeO - Escherichia coli (strain K12) - 3 TMS - Cell inner membrane / Multi-pass membrane protein

YgiZ of 108 aas and 3 TMSs in a 1 + 2 TMS arrangement.
Example: YgiZ of Pectobacterium parmentieri
Protein: AFI92374.1 - Inner membrane protein ygiZ - Pectobacterium parmentieri - 3 TMS

YjeO family protein of 112 aas and 3 TMSs.
Example: YjeO of Serratia fonticola
Protein: WP_261459841.1 - YjeO family protein - Serratia fonticola - 3 TMS

Uncharacterized protein of 97 aas and 3 TMSs.
Example: UP of Chania multitudinisentens
Protein: AHG20698.2 - hypothetical protein Z042_14570 - Chania multitudinisentens RB-25 - 3 TMS

This is The Uncharacterized YjeO/YgiZ (YjeO/YgiZ) Family (TC 9.B.444).